L-cysteine zwitterion (Homo sapiens): relations recorded in HumanCyc
The pairs below are inferred automatically from reactions and complexes. Any citations are for those, not for the pair itself.

L-cysteine zwitterion is produced from S-[(2E,6E)-farnesyl]-L-cysteine zwitterion; S-prenyl-L-cysteine zwitterion.
L-cysteine zwitterion is used to produce 2-S-cysteinyl-DOPA [PMID 408183, 3933569]; 2-aminoacrylate; Cysteinyldopa [PMID 408183, 3933569]; S-succinyl-L-cysteine(2-); cytidine 5'-monophosphate(2-).
L-cysteine zwitterion reacts with CTP(4-); L-dopaquinone zwitterion; fumarate(2-).